MNXR182548: TRANS-RXNBWI-115572.ce.maizeexp.XANTHOSINE-5-PHOSPHATE_XANTHOSINE-5-PHOSPHATE

Reaction: PMF [side 1] + XMP [side 1] = PMF [side 2] + XMP [side 2]
Mass and charge balanced. Transport between compartments.
Compounds:
- PMF (MNXM01; mnx:PMF), H, charge 1, SMILES [H+]
- XMP (MNXM1104385; chebi:57464), C10H11N4O9P, charge -2, SMILES O=C1NC(=O)C2=C(N1)N([C@@H]1O[C@H](COP(=O)([O-])[O-])[C@@H](O)[C@H]1O)C=N2

The same reaction in each source database:
- ModelSEED rxn38756 (TRANS-RXNBWI-115572.ce.maizeexp.XANTHOSINE-5-PHOSPHATE_XANTHOSINE-5-PHOSPHATE): H+ [outside] + XMP [outside] = H+ [inside] + XMP [inside]
